microRNA: hsa-miR-6726-5p
Species: Homo sapiens
Database: miRTarBase
Content: experimentally tested microRNA to target interactions; genes are those of the organism named

Weak evidence from HITS-CLIP, PMID 19536157 (2):
- NPTX2 (neuronal pentraxin 2)
- NUP98 (nucleoporin 98 and 96 precursor)

Weak evidence from HITS-CLIP, PMID 23313552 (5):
NIF3L1, ASXL2, FOLR1, SCD, C14orf119

Weak evidence from HITS-CLIP, PMID 23824327 (15):
TTC9C, TIMM50, TLN1, EXTL3, MARCHF6, ZFAND4, NCKIPSD, PRECSIT, PKHD1, ANKFY1, PAQR5, NEGR1, TNS4, PKD1, HIVEP3

Weak evidence from HITS-CLIP, PMID 24906430 (1):
- BICD2 (BICD cargo adaptor 2)

Weak evidence from HITS-CLIP, PMID 28735896 (5):
- LHFPL4 (LHFPL tetraspan subfamily member 4)
- APOM (apolipoprotein M)
- PPIL6 (peptidylprolyl isomerase like 6)
- KCNK5 (potassium two pore domain channel subfamily K member 5)
- LAD1 (ladinin 1)

Weak evidence from PAR-CLIP, PMID 20371350 (2):
CACNA1C, VAV2

Weak evidence from PAR-CLIP, PMID 21572407 (1):
- NUCKS1 (nuclear casein kinase and cyclin dependent kinase substrate 1)

Weak evidence from PAR-CLIP, PMID 22012620 (4):
- AP1G1 (adaptor related protein complex 1 subunit gamma 1)
- HMGA1 (high mobility group AT-hook 1)
- MBOAT2 (membrane bound glycerophospholipid O-acyltransferase 2)
- SELENOS (selenoprotein S)

Weak evidence from PAR-CLIP, PMID 22100165 (2):
TCN2, UBE2D3

Weak evidence from PAR-CLIP, PMID 23592263 (21):
- BAK1 (BCL2 antagonist/killer 1)
- MAT1A (methionine adenosyltransferase 1A)
- TPD52L2 (TPD52 like 2)
- SLC47A1 (solute carrier family 47 member 1)
- IFNLR1 (interferon lambda receptor 1)
- TBL1XR1 (TBL1X/Y related 1)
- IL2RB (interleukin 2 receptor subunit beta)
- RASL10B (RAS like family 10 member B)
- RPL22 (ribosomal protein L22)
- ERC1 (ELKS/RAB6-interacting/CAST family member 1)
- MAP3K2 (mitogen-activated protein kinase kinase kinase 2)
- PARD6B (par-6 family cell polarity regulator beta)
- HDGF (heparin binding growth factor)
- AVL9 (AVL9 cell migration associated)
- LIMD1 (LIM domain containing 1)
- SETD1B (SET domain containing 1B, histone lysine methyltransferase)
- MSN (moesin)
- GLG1 (golgi glycoprotein 1)
- NFASC (neurofascin)
- EFTUD2 (elongation factor Tu GTP binding domain containing 2)
- RPRM (reprimo, TP53 dependent G2 arrest mediator homolog)

Weak evidence from PAR-CLIP, PMID 23708386 (2):
ZNF662, IL5RA

Weak evidence from PAR-CLIP, PMID 24398324 (1):
- E2F6 (E2F transcription factor 6)

Weak evidence from PAR-CLIP, PMID 26701625 (27):
- ABL1 (ABL proto-oncogene 1, non-receptor tyrosine kinase)
- ADGRG1 (adhesion G protein-coupled receptor G1)
- ANKRD52 (ankyrin repeat domain 52)
- ARL8A (ARF like GTPase 8A)
- CAMTA2 (calmodulin binding transcription activator 2)
- CBX6 (chromobox 6)
- CHCHD10 (coiled-coil-helix-coiled-coil-helix domain containing 10)
- CHERP (calcium homeostasis endoplasmic reticulum protein)
- DBNDD1 (dysbindin domain containing 1)
- ELFN2 (extracellular leucine rich repeat and fibronectin type III domain containing 2)
- FIBCD1 (fibrinogen C domain containing 1)
- HOXA7 (homeobox A7)
- HS6ST1 (heparan sulfate 6-O-sulfotransferase 1)
- HSP90AB1 (heat shock protein 90 alpha family class B member 1)
- KMT2D (lysine methyltransferase 2D)
- MAPKAPK2 (MAPK activated protein kinase 2)
- MICOS10-NBL1 (MICOS10-NBL1 readthrough)
- NACC1 (nucleus accumbens associated 1)
- NBL1 (NBL1, DAN family BMP antagonist)
- PTPA (protein phosphatase 2 phosphatase activator)
- PYCR1 (pyrroline-5-carboxylate reductase 1)
- RELA (RELA proto-oncogene, NF-kB subunit)
- RUSF1 (RUS family member 1)
- SMCR8 (SMCR8-C9orf72 complex subunit)
- SPRY4 (sprouty RTK signaling antagonist 4)
- WASF2 (WASP family member 2)
- ZNF469 (zinc finger protein 469)

Weak evidence from PAR-CLIP, PMID 27292025 (3):
GPRC5B, HMGN2, MCFD2
